Pathway figure: Summary of CD83 pathway regulating display of MHC II and CD86 on DCs
Paper: CD83 increases MHC II and CD86 on dendritic cells by opposing IL-10–driven MARCH1-mediated ubiquitination and degradation. Lina E. Tze, et al. J Exp Med. 2011 Jan 17;208(1):149-165. PMC3023131, F7

Caption: Summary of CD83 pathway regulating display of MHC II and CD86 on DCs. CD83 mRNA is induced by TLR signaling, whereas MARCH1 mRNA is induced by IL-10 and diminished by TLR signaling. The CD83 TM binds to MARCH1, decreasing MARCH1 association with the TM segments of MHC II or CD86 and preventing ubiquitination of lysines in their cytoplasmic tails by the MARCH1 RING-CH domain, thereby promoting MHC II or CD86 surface display.
